Compound: Methyl isocyanate
KEGG compound C22645

[Reactions]
* (-)-Cyclopenine <=> Viridicatin + Methyl isocyanate (R13135, EC 4.1.99.27)
